Relations of Homo sapiens selenomethionine in Recon X, through Pathway Commons
These relations were computed from reaction records, so a cited paper may support only one of the underlying steps.

selenomethionine is produced from 5-methyltetrahydrofolic acid; Se-methylselenocysteine.
selenomethionine is used to produce L-adenosylselenomethionine; Selenomethionine se-oxide.